ZNF146
Organism: Homo sapiens
Identifier: Q15072
Protein name: Zinc finger protein OZF

Regulation collected from pathway and interaction resources:
- AR (Androgen receptor) regulates transcription of ZNF146 [HTRIdb; PMID 20610535]
- MYC (Myc proto-oncogene protein) induces transcription of ZNF146 [DoRothEA-A, HTRI, HTRIdb, RegNetwork, TRED, DoRothEA confidence A; PMID 12695333]
- hsa-miR-875-5p targets the mRNA of ZNF146 [miRTarBase; PMID 34790400]

Intercellular roles and location: intracellular